Organism: Homo sapiens
Source: HumanCellMap, localization

Members (255):
- ABRAXAS1, ACAA1, ACOT8, ACOX1, AGO2, AKAP9, ALMS1, AMOT, AMOTL1, ANAPC1, ARHGEF6, ARHGEF7, ASPM, AZI2, BAHCC1, BCAR3, BFSP1, BICD1, BICD2, BIRC6, BRCA2, C19orf44, C2CD3, CALCOCO1, CARD10, CAT, CCDC112, CCDC138, CCDC14, CCDC15, CCDC18, CCDC22, CCDC57, CCDC61, CCDC66, CCDC77, CCHCR1, CCNB2, CCP110, CENPH, CEP112, CEP120, CEP128, CEP131, CEP135, CEP152, CEP162, CEP164, CEP192, CEP20
- CEP250, CEP290, CEP295, CEP350, CEP55, CEP57L1, CEP63, CEP70, CEP72, CEP85, CEP85L, CEP95, CEP97, CGN, CGNL1, CNOT10, CNTLN, CNTROB, CPAP, CSNK1A1, CSNK1E, CSPP1, CSTPP1, CYLD, DCP1B, DCTN3, DECR2, DNAH10, DOT1L, DZIP3, EDRF1, EHHADH, EIF3H, EIF4ENIF1, ERC1, ETAA1, EXPH5, EYA4, FAM184A, FAM184B, FAM83H, FARSA, FBF1, GARRE1, GAS8, GFAP, GIGYF1, GLI3, GNPAT, GPATCH1
- GSE1, GSK3B, GYG1, HACL1, HAUS1, HAUS2, HAUS3, HAUS4, HAUS5, HAUS6, HAUS7, HAUS8, HERC2, HIP1R, ICE1, IFFO1, IFFO2, IFT172, IFT57, IFT74, IFT81, IQCC, KANK1, KIAA0586, KIAA0753, KIAA1328, KIAA1671, KIF3A, KIF7, KIZ, KNL1, KPNB1, LATS1, LATS2, LCA5, LONP2, LRRCC1, LZTS3, MAGED1, MCC, MED29, MED4, MIB1, MIB2, MIIP, MIS18BP1, MOB1B, MPDZ, MPHOSPH9, MTMR4
- MYO5C, N4BP2, NCKAP5L, NCOR2, NDEL1, NEDD1, NEURL4, NIN, NUDT12, NUF2, NUP214, NUP88, NYNRIN, OBI1, ODF2, ODF2L, OFD1, OSBPL1A, PALB2, PAN3, PCM1, PCNT, PDZRN3, PHF21A, PHYH, PIBF1, PLEC, PLEKHG1, PLEKHH2, POC1B, PRAG1, PROSER1, PROSER3, PSMC2, RANBP2, RGPD1, RGPD6, RGPD8, RNF214, RPGRIP1L, RTTN, RUSC2, SAMD4B, SASS6, SCLT1, SEPTIN5, SFI1, SHKBP1, SHROOM3, SIPA1L1
- SIPA1L2, SIPA1L3, SMG7, SORBS2, SPATA2, SPATA24, SPC25, SPICE1, SRGAP1, SSX2IP, STIL, STXBP4, SYNGAP1, SYNM, TAB2, TANC2, TARBP1, TBC1D31, TBK1, TBKBP1, TCHP, TEDC1, TEX9, THOC7, TNIP1, TNIP2, TNKS, TNRC6A, TNRC6B, TNRC6C, TNS3, TOGARAM1, TP53, TRAF3IP1, TRIM37, TRIOBP, TRO, TTC3, TTK, TTLL5, TXLNA, TXLNG, TYSND1, UNK, USP53, USP54, VAV2, WDCP, WDR90, WRAP73
- WWC1, YEATS2, ZCCHC14, ZCCHC2, ZWINT

Category: centrosome